Caption: Proposed mechanism of TF activation by ATG. TF is maintained in a predominantly noncoagulant (cryptic) state by possible mechanisms of tonic inhibition by cholesterol-rich lipid rafts, homo- or hetero-dimerization, association with PDI, and/or sequestration of PS to the inner membrane leaflet (left). We propose that ATG binds to surface-located PDI in close proximity of the cryptic pools of TF and activates complement through the classical pathway. Formation of the initial membrane insertion complex C5b-7 is critical for TF activation and PS exposure (right), but full MAC assembly leading to lytic PS externalization is not required. PDI-dependent thiol-disulfide exchange reactions occur following C5 conversion through engagement of complement regulatory proteins, resulting in depletion of membrane reductive equivalents (ie, thioredoxin-1) with consecutive PDI and TF oxidation. Rearrangements of the cell membrane by C5b-7 insertion may lead to PS exposure in raft domains and thus facilitate dissociation of TF from regulatory proteins and/or TF oxidation.
Paper: Rapid activation of monocyte tissue factor by antithymocyte globulin is dependent on complement and protein disulfide isomerase. Florian Langer, et al. Blood. 2013 Mar 21;121(12):2324-2335. PMC3606067, F7
Pathway figure: Proposed mechanism of TF activation by ATG
